Esomeprazole
Homo sapiens, Comparative Toxicogenomics Database, MeSH D064098

Esomeprazole results in increased expression of mRNA:
- CYP1A1 (PMID 25929522)

Interactions in context:
- Mycophenolic Acid promotes the reaction [Esomeprazole results in increased expression of CYP1A1 mRNA] (PMID 25929522)

Effects on cell and tissue processes:
- Esomeprazole promotes the reaction [Immunoconjugates results in decreased cellular metabolic process], in Breast, Cell Line, Tumor (PMID 34871754)
- Esomeprazole promotes the reaction [Immunoconjugates results in decreased cellular metabolic process], in Stomach, Cell Line, Tumor (PMID 34871754)
- Esomeprazole promotes the reaction [Immunoconjugates results in decreased cellular metabolic process], in Ovary, Cell Line, Tumor (PMID 34871754)
